Transferred to 1.14.14.70
EC 1.14.13.191
Class: Oxidoreductases > Acting on paired donors, with incorporation or reduction of molecular oxygen > With NADH or NADPH as one donor, and incorporation of one atom of oxygen into the other donor

## Reactions in KEGG
  (+)-Sandaracopimaradiene + [Reduced NADPH---hemoprotein reductase] + Oxygen <=> ent-Sandaracopimaradien-3beta-ol + [Oxidized NADPH---hemoprotein reductase] + H2O (R11656)

## Comment
  Transferred entry: ent-sandaracopimaradiene 3-hydroxylase. Now EC 1.14.14.70, ent-sandaracopimaradiene 3-hydroxylase

## History
  EC 1.14.13.191 created 2014, deleted 2018
